C-type lectin domain family 4 member K (gene CD207, UniProt Q9UJ71, HMDBP07590, locus 2p13); also called CD207 antigen, Langerin

Organism: Homo sapiens
Location: Membrane; Single-pass type II membrane protein
General function: Involved in binding
Specific function: Calcium-dependent lectin displaying mannose-binding specificity, Induces the formation of Birbeck granules (BGs); is a potent regulator of membrane superimposition and zippering
Domains: Lectin_C (PF00059)

Associated metabolites
Calcium

Gene Ontology
Function: binding

References
PMID 15815621, PMID 15489334, PMID 10661407, PMID 14610287, PMID 19175323